A drug group

Class
* Musculo-skeletal system agent
* DG03232  Osteoporosis agent
* DG01600  Bisphosphonate

Name of this drug group: Tiludronic acid
KEGG drug group DG00784

Members
* D08599  Tiludronic acid (INN)
* D02285  Tiludronate disodium (USAN)

Comment
* ATC code: M05BA05
